A KEGG ortholog group

## Pathways
Oxidative phosphorylation (map00190)
Metabolic pathways (map01100)
Thermogenesis (map04714)
Retrograde endocannabinoid signaling (map04723)
Non-alcoholic fatty liver disease (map04932)
Alzheimer disease (map05010)
Parkinson disease (map05012)
Amyotrophic lateral sclerosis (map05014)
Huntington disease (map05016)
Prion disease (map05020)
Pathways of neurodegeneration - multiple diseases (map05022)
Chemical carcinogenesis - reactive oxygen species (map05208)
Diabetic cardiomyopathy (map05415)

## Modules
NADH dehydrogenase (ubiquinone) 1 alpha subcomplex (M00146)

## Diseases
Mitochondrial complex I deficiency (H00473)

This ortholog is NADH dehydrogenase (ubiquinone) 1 alpha subcomplex subunit 6.
KEGG ortholog K03950
Symbol: NDUFA6

## Genes in model organisms
Homo sapiens (human): NDUFA6
Mus musculus (house mouse): Ndufa6
Drosophila melanogaster (fruit fly): ND-B14
Caenorhabditis elegans (nematode): nuo-3
Arabidopsis thaliana (thale cress): AT3G12260
Rattus norvegicus (rat): Ndufa6
Danio rerio (zebrafish): ndufa6
Oryza sativa japonica (Japanese rice): 4344058

## Cross-references
TC: 3.D.1.6

## References
Ton C et al. Identification and primary structure of five human NADH-ubiquinone oxidoreductase subunits. Biochem Biophys Res Commun 241:589-94 (1997) PMID:9425316
